Organism: Homo sapiens
Source: DisGeNet, disease

Members (2):
- JAG1, NOTCH2

Category: Hepatic ductular hypoplasia